Glycan: Asialo-GM1
KEGG glycan G00124
Also called: GA1; (Gal)2 (GalNAc)1 (Glc)1 (Cer)1

[Properties]
* Mass: 689.6 (Cer)
* Composition: (Gal)2 (GalNAc)1 (Glc)1 (Cer)1

[Pathways]
* Glycosphingolipid biosynthesis - ganglio series (map00604)
* Metabolic pathways (map01100)

[Networks]
* Sphingolipid degradation (nt06014)

[Classification]
* Lipids > SP  Sphingolipids > SP05 Neutral glycosphingolipids > SP0503 GalNAcbeta1-4Galbeta1-4Glc- (Ganglio series)
* Cancer-associated carbohydrates [br08441.html] > Glycosphingolipid

[Comment]
* Same as: C06136

[Cross-references]
* CCSD
* 199 2490 4653 5219 6253 6903 8267 9905 10559 11332 11655 11803 12375 14413 14870 14908 15900 15928 16346 16358 16971 17025 17030 17682 17706 18315 18523 18557 18900 18934 19345 19356 20466 22220 22223 22225 22289 22586 23879 24083 24126 24768 24991 25277 25320 25328 25523 25543 25579 25881 25899 25910 26275 26604 26737 27237 27325 27392 27527 27917 28339 28350 28498 28528 28557 29003 29180 29569 29954 30084 30638 30874 30929 31604 31658 32597 32681 32742 32770 32886 33626 33675 33712 33729 33897 33932 33955 34731 34744 34757 34882 34883 34974 35121 35224 35295 35419 35432 35437 35444 35516 35599 35921 36001 36159 36582 36593 36644 37066 37092 37152 37169 37210 37248 37273 37336 37518 37550 38061 38157 38254 39384 39431 39522 41242 41907 42201 42670 42912 42917 42957 43345 43439 43490 44039 44066 44225 44752 44959 45253 45263 46042 46050 46172 46195 46200 46837 47335 47369 47392 47405 47419 48201 48215 48367 48577 49328 50188 50222 50455
* GlyTouCan: G21856LC
* LIPIDMAPS: LMSP0503AB00
* JCGGDB: JCGG-STR027464

[References]
* Umeda M et al. The occurrence of anti-3-fucosyllactosamine antibodies and their cross-reactive idiotopes in preimmune and immune mouse sera. J Immunol 137:3264-9 (1986) PMID:2430018
